Compound: beta-Cryptoxanthin
KEGG compound C08591

[Properties]
  Formula: C40H56O
  Exact mass: 552.4331
  Mol weight: 552.87

[Reactions]
  beta-Carotene + 2 Reduced ferredoxin + H+ + Oxygen <=> beta-Cryptoxanthin + 2 Oxidized ferredoxin + H2O (R07558, EC 1.14.15.24, 1.14.13.-)
  beta-Cryptoxanthin + 2 Reduced ferredoxin + H+ + Oxygen <=> Zeaxanthin + 2 Oxidized ferredoxin + H2O (R07559, EC 1.14.15.24, 1.14.13.-)
  beta-Cryptoxanthin + 2 Reduced acceptor + 2 Oxygen <=> 3'-Hydroxyechinenone + 2 Acceptor + 3 H2O (R07564, EC 1.14.99.63)
  beta-Cryptoxanthin + 2 Reduced acceptor + 2 Oxygen <=> 3-Hydroxyechinenone + 2 Acceptor + 3 H2O (R07565, EC 1.14.99.64)
  beta-Cryptoxanthin <=> Thermocryptoxanthin (R07578)

[Pathways]
  Carotenoid biosynthesis (map00906)
  Biosynthesis of secondary metabolites (map01110)

[Modules]
  Zeaxanthin biosynthesis, lycopene => beta-carotene => zeaxanthin (M01045)

[Classification]
  Lipids > PR  Prenol lipids > PR01 Isoprenoids > PR0107 C40 isoprenoids (tetraterpenes)
  Phytochemical compounds > Terpenoids > Carotenoids and apocarotenoids > Carotenoids

[Cross-references]
  CAS: 472-70-8
  PubChem: 10784
  ChEBI: 10362
  LIPIDMAPS: LMPR01070269
  KNApSAcK: C00000920
  PDB-CCD: RRX[PDBj]
  J-GLOBAL: J5.952H
